ADGRL4 (EGF, latrophilin and seven transmembrane domain containing 1)
Signalling relations curated in SPIKE. Organism: Homo sapiens.

Member of: Adhesion GPCRs (family)